Organism: Francisella tularensis subsp. mediasiatica (strain FSC147)

Sub-pathway: 5-aminolevulinate from L-glutamyl-tRNA(Glu)
Step 1 of 2: Glutamyl-tRNA reductase, gene hemA (FTM_0231), UniProt B2SFF5, EC 1.2.1.70
  (S)-4-amino-5-oxopentanoate + tRNA(Glu) + NADP(+) = L-glutamyl-tRNA(Glu) + NADPH + H(+) [RHEA:12344]
  Evidence for the pathway: by sequence model
Step 2 of 2: Glutamate-1-semialdehyde 2,1-aminomutase, gene hemL (FTM_0885), UniProt B2SGG7, EC 5.4.3.8
  (S)-4-amino-5-oxopentanoate = 5-aminolevulinate [RHEA:14265]
  Cofactors: pyridoxal 5'-phosphate
  Location: Cytoplasm
  Evidence for the pathway: by sequence model

Sub-pathway: coproporphyrinogen-III from 5-aminolevulinate
Step 2 of 4: Porphobilinogen deaminase, gene hemC (FTM_1581), UniProt B2SE34, EC 2.5.1.61
  4 porphobilinogen + H2O = hydroxymethylbilane + 4 NH4(+) [RHEA:13185]
  Cofactors: dipyrromethane
  Evidence for the pathway: by sequence model
Step 4 of 4: Uroporphyrinogen decarboxylase, gene hemE (FTM_0110), UniProt B2SEW4, EC 4.1.1.37
  uroporphyrinogen III + 4 H(+) = coproporphyrinogen III + 4 CO2 [RHEA:19865]
  Location: Cytoplasm
  Function: Catalyzes the decarboxylation of four acetate groups of uroporphyrinogen-III to yield coproporphyrinogen-III.
  Evidence for the pathway: by sequence model

Sub-pathway: protoporphyrinogen-IX from coproporphyrinogen-III (O2 route)
Step 1 of 1: Oxygen-dependent coproporphyrinogen-III oxidase, gene hemF (FTM_0889), UniProt B2SGG9, EC 1.3.3.3
  coproporphyrinogen III + O2 + 2 H(+) = protoporphyrinogen IX + 2 CO2 + 2 H2O [RHEA:18257]
  Cofactors: a divalent metal cation
  Location: Cytoplasm
  Function: Involved in the heme biosynthesis. Catalyzes the aerobic oxidative decarboxylation of propionate groups of rings A and B of coproporphyrinogen-III to yield the vinyl groups in protoporphyrinogen-IX.
  Evidence for the pathway: by sequence model

Pathway: protoporphyrin-IX biosynthesis (porphyrin-containing compound metabolism) in Francisella tularensis subsp. mediasiatica (strain FSC147).
